Relations of Homo sapiens OR7E121P in Comparative Toxicogenomics Database, through Pathway Commons

OR7E121P is affected by bisphenol A [PMID 29275510].